Reaction: 1-Hydroxy-3-oxo-steroid (MNXM1130097) = 3-Oxo-Delta1-steroid (MNXM728768) + H2O (WATER)
Mass and charge balanced.

The same reaction in each source database:
- KEGG: 3-Oxo-Delta1-steroid + H2O <=> 1-Hydroxy-3-oxo-steroid

Names: 3-oxo-Delta(1)-steroid hydratase/dehydrogenase
EC numbers: 1.17.99.11 (3-oxo-Delta(1)-steroid hydratase/dehydrogenase)
Source identifiers: KEGG R12679
MetaNetX MNXR192767
